Organism: Homo sapiens

Regulation collected from pathway and interaction resources:
- CTCF (Transcriptional repressor CTCF) induces transcription of [this gene product] [DoRothEA-A, ENCODE-proximal, ORegAnno, PAZAR, DoRothEA confidence A; PMID 22951020]

Intercellular roles and location: intracellular, transmembrane

Target: B4GALNT1
Identifier: Q00973
Protein name: Beta-1,4 N-acetylgalactosaminyltransferase 1